OVGP1 (Homo sapiens): relations recorded in Comparative Toxicogenomics Database
This database curates links between chemicals and genes. Its gene-to-gene pairs are inferred by rule, often only because both genes are linked to the same chemical, so the cited papers may not show a direct effect.

OVGP1 has its expression controlled by PPARA [PMID 19710929].
OVGP1 is affected by (-)-epigallocatechin 3-gallate [PMID 22079256]; 17beta-estradiol [PMID 15501902]; CGP 52608 [PMID 28238834]; N(alpha)-methyl-L-tryptophan [PMID 31054353]; N-Nitrosopyrrolidine [PMID 32234424]; O-methyleugenol [PMID 32234424]; Selenium [PMID 19244175]; Vitamin E [PMID 19244175]; all-trans-retinoic acid [PMID 33167477]; aristolochic acid A [PMID 33212167]; benzo[a]pyrene [PMID 27901495]; cisplatin [PMID 27392435]; clozapine [PMID 17346280]; leflunomide [PMID 28988120]; pirinixic acid [PMID 19710929]; potassium chromate [PMID 22079256]; progesterone [PMID 15501902]; silicon dioxide [PMID 25895662]; sunitinib [PMID 31533062]; tunicamycin [PMID 22378314]; valproic acid [PMID 24896083, 29154799]; zoledronic acid [PMID 24714768].
OVGP1 is in a complex with RORA.